iEcSMS35_1347: Membrane Lipid Metabolism
Organism: Escherichia coli SMS-3-5
52 reactions and 15 genes.

reaction | equation | compartment | EC | gene rule | PMID
ACOAD1f: Acyl-CoA dehydrogenase (butanoyl-CoA) | Butanoyl-CoA + FAD ⇌ Crotonoyl-CoA + FADH2 | cytosol | 1.3.99.3, 1.3.8.1, 1.3.99.-, 1.3.3.6, 1.3.8.7 | fadE | -
ECOAH1: 3-hydroxyacyl-CoA dehydratase (3-hydroxybutanoyl-CoA) | (S)-3-Hydroxybutanoyl-CoA ⇌ Crotonoyl-CoA + H2O | cytosol | 4.2.1.150, 4.2.1.17, 4.2.1.55 | fadB or fadJ | -
ACOAD2f: Acyl-CoA dehydrogenase (hexanoyl-CoA) | FAD + Hexanoyl-CoA (n-C6:0CoA) ⇌ FADH2 + Trans-Hex-2-enoyl-CoA | cytosol | 1.3.99.3 | fadE | -
ECOAH2: 3-hydroxyacyl-CoA dehydratase (3-hydroxyhexanoyl-CoA) | (S)-3-Hydroxyhexanoyl-CoA ⇌ H2O + Trans-Hex-2-enoyl-CoA | cytosol | 4.2.1.17, 4.2.1.74 | fadB or fadJ | -
ACOAD3f: Acyl-CoA dehydrogenase (octanoyl-CoA) | FAD + Octanoyl-CoA (n-C8:0CoA) ⇌ FADH2 + Trans-Oct-2-enoyl-CoA | cytosol | 1.3.99.3, 1.3.99.-, 1.3.3.6, 1.3.8.8, 1.3.8.7 | fadE | -
ECOAH3: 3-hydroxyacyl-CoA dehydratase (3-hydroxyoctanoyl-CoA) | (S)-3-Hydroxyoctanoyl-CoA ⇌ H2O + Trans-Oct-2-enoyl-CoA | cytosol | 4.2.1.17, 4.2.1.74 | fadB or fadJ | -
ACOAD4f: Acyl-CoA dehydrogenase (decanoyl-CoA) | Decanoyl-CoA (n-C10:0CoA) + FAD ⇌ Trans-Dec-2-enoyl-CoA + FADH2 | cytosol | 1.3.99.3 | fadE | -
ECOAH4: 3-hydroxyacyl-CoA dehydratase (3-hydroxydecanoyl-CoA) | (S)-3-Hydroxydecanoyl-CoA ⇌ Trans-Dec-2-enoyl-CoA + H2O | cytosol | 4.2.1.17, 4.2.1.74 | fadB or fadJ | -
ACOAD5f: Acyl-CoA dehydrogenase (dodecanoyl-CoA) | Dodecanoyl-CoA (n-C12:0CoA) + FAD ⇌ Trans-Dodec-2-enoyl-CoA + FADH2 | cytosol | 1.3.99.3, 1.3.99.-, 1.3.3.6, 1.3.8.8, 1.3.8.7 | fadE | -
ECOAH5: 3-hydroxyacyl-CoA dehydratase (3-hydroxydodecanoyl-CoA) | (S)-3-Hydroxydodecanoyl-CoA ⇌ Trans-Dodec-2-enoyl-CoA + H2O | cytosol | 4.2.1.17, 4.2.1.74 | fadB or fadJ | -
ACOAD6f: Acyl-CoA dehydrogenase (tetradecanoyl-CoA) | FAD + Tetradecanoyl-CoA (n-C14:0CoA) ⇌ FADH2 + Trans-Tetradec-2-enoyl-CoA | cytosol | 1.3.99.3, 1.3.8.9, 1.3.99.-, 1.3.3.6, 1.3.8.8, 1.3.8.7 | fadE | -
CTECOAI6_copy1: 3-cis-2-trans-enoyl-CoA isomerase | Tetradecenoyl-CoA (n-C14:1CoA) ⇌ Trans-Tetradec-2-enoyl-CoA | cytosol | 5.3.3.8 | fadB | -
ECOAH6: 3-hydroxyacyl-CoA dehydratase (3-hydroxytetradecanoyl-CoA) | (S)-3-Hydroxytetradecanoyl-CoA ⇌ H2O + Trans-Tetradec-2-enoyl-CoA | cytosol | 4.2.1.17, 4.2.1.74 | fadB or fadJ | -
ACOAD8f: Acyl-CoA dehydrogenase (octadecanoyl-CoA) | FAD + Stearoyl-CoA (n-C18:0CoA) ⇌ FADH2 + Trans-Octadec-2-enoyl-CoA | cytosol | - | fadE | -
CTECOAI8_copy1: 3-cis-2-trans-enoyl-CoA isomerase | Octadecenoyl-CoA (n-C18:1CoA) ⇌ Trans-Octadec-2-enoyl-CoA | cytosol | 5.3.3.8 | fadB | -
ECOAH8: 3-hydroxyacyl-CoA dehydratase (3-hydroxyoctadecanoyl-CoA) | (S)-3-Hydroxyoctadecanoyl-CoA ⇌ H2O + Trans-Octadec-2-enoyl-CoA | cytosol | 4.2.1.134, 4.2.1.17 | fadB or fadJ | -
CTECOAI8_copy2: 3-cis-2-trans-enoyl-CoA isomerase | Octadecenoyl-CoA (n-C18:1CoA) → Trans-Octadec-2-enoyl-CoA | cytosol | 5.3.3.8 | fadB | -
CTECOAI7_copy2: 3-cis-2-trans-enoyl-CoA isomerase | Hexadecenoyl-CoA (n-C16:1CoA) → Trans-Hexadec-2-enoyl-CoA | cytosol | 5.3.3.8 | fadB | -
ACOAD7f: Acyl-CoA dehydrogenase (hexadecanoyl-CoA) | FAD + Palmitoyl-CoA (n-C16:0CoA) ⇌ FADH2 + Trans-Hexadec-2-enoyl-CoA | cytosol | 1.3.99.3, 1.3.8.9, 1.3.99.-, 1.3.3.6, 1.3.8.8, 1.3.8.7 | fadE | -
CTECOAI7_copy1: 3-cis-2-trans-enoyl-CoA isomerase | Hexadecenoyl-CoA (n-C16:1CoA) ⇌ Trans-Hexadec-2-enoyl-CoA | cytosol | 5.3.3.8 | fadB | -
ECOAH7: 3-hydroxyacyl-CoA dehydratase (3-hydroxyhexadecanoyl-CoA) | (S)-3-Hydroxyhexadecanoyl-CoA ⇌ H2O + Trans-Hexadec-2-enoyl-CoA | cytosol | 4.2.1.17, 4.2.1.74 | fadB or fadJ | -
CTECOAI6_copy2: 3-cis-2-trans-enoyl-CoA isomerase | Tetradecenoyl-CoA (n-C14:1CoA) → Trans-Tetradec-2-enoyl-CoA | cytosol | 5.3.3.8 | fadB | -
ACACT3r: Acetyl-CoA C-acyltransferase (hexanoyl-CoA) (r) | Acetyl-CoA + Hexanoyl-CoA (n-C6:0CoA) ⇌ 3-Oxooctanoyl-CoA + CoA | cytosol | 2.3.1.9 | fadI or fadA | -
HACD3: 3-hydroxyacyl-CoA dehydrogenase (3-oxooctanoyl-CoA) | 3-Oxooctanoyl-CoA + H+ + NADH ⇌ (S)-3-Hydroxyoctanoyl-CoA + NAD+ | cytosol | 1.1.1.35, 1.1.1.211 | fadB or fadJ | -
HACD3i: 3-hydroxyacyl-CoA dehydrogenase (3-oxooctanoyl-CoA) | (S)-3-Hydroxyoctanoyl-CoA + NAD+ → 3-Oxooctanoyl-CoA + H+ + NADH | cytosol | 1.1.1.35, 1.1.1.211 | fadJ or fadB | -
ACACT4r: Acetyl-CoA C-acyltransferase (octanoyl-CoA) (r) | Acetyl-CoA + Octanoyl-CoA (n-C8:0CoA) ⇌ 3-Oxodecanoyl-CoA + CoA | cytosol | 2.3.1.9, 2.3.1.16 | fadI or fadA | -
HACD4: 3-hydroxyacyl-CoA dehydrogenase (3-oxodecanoyl-CoA) | 3-Oxodecanoyl-CoA + H+ + NADH ⇌ (S)-3-Hydroxydecanoyl-CoA + NAD+ | cytosol | 1.1.1.35, 1.1.1.211 | fadB or fadJ | -
HACD4i: 3-hydroxyacyl-CoA dehydrogenase (3-oxodecanoyl-CoA) | (S)-3-Hydroxydecanoyl-CoA + NAD+ → 3-Oxodecanoyl-CoA + H+ + NADH | cytosol | 1.1.1.35, 1.1.1.211 | fadB or fadJ | -
ACACT5r: Acetyl-CoA C-acyltransferase (decanoyl-CoA) (r) | Acetyl-CoA + Decanoyl-CoA (n-C10:0CoA) ⇌ 3-Oxododecanoyl-CoA + CoA | cytosol | 2.3.1.9 | fadI or fadA | -
HACD5: 3-hydroxyacyl-CoA dehydrogenase (3-oxododecanoyl-CoA) | 3-Oxododecanoyl-CoA + H+ + NADH ⇌ (S)-3-Hydroxydodecanoyl-CoA + NAD+ | cytosol | 1.1.1.35, 1.1.1.211 | fadB or fadJ | -
HACD5i: 3-hydroxyacyl-CoA dehydrogenase (3-oxododecanoyl-CoA) | (S)-3-Hydroxydodecanoyl-CoA + NAD+ → 3-Oxododecanoyl-CoA + H+ + NADH | cytosol | 1.1.1.35, 1.1.1.211 | fadB or fadJ | -
ACACT6r: Acetyl-CoA C-acyltransferase (dodecanoyl-CoA) (r) | Acetyl-CoA + Dodecanoyl-CoA (n-C12:0CoA) ⇌ 3-Oxotetradecanoyl-CoA + CoA | cytosol | 2.3.1.9, 2.3.1.16 | fadI or fadA | -
HACD6: 3-hydroxyacyl-CoA dehydrogenase (3-oxotetradecanoyl-CoA) | 3-Oxotetradecanoyl-CoA + H+ + NADH ⇌ (S)-3-Hydroxytetradecanoyl-CoA + NAD+ | cytosol | 1.1.1.35, 1.1.1.211 | fadB or fadJ | -
HACD6i: 3-hydroxyacyl-CoA dehydrogenase (3-oxotetradecanoyl-CoA) | (S)-3-Hydroxytetradecanoyl-CoA + NAD+ → 3-Oxotetradecanoyl-CoA + H+ + NADH | cytosol | 1.1.1.35, 1.1.1.211 | fadB or fadJ | -
ACACT7r: Acetyl-CoA C-acyltransferase (tetradecanoyl-CoA) (r) | Acetyl-CoA + Tetradecanoyl-CoA (n-C14:0CoA) ⇌ 3-Oxohexadecanoyl-CoA + CoA | cytosol | 2.3.1.9, 2.3.1.16, 2.3.1.155 | fadI or fadA | -
HACD7: 3-hydroxyacyl-CoA dehydrogenase (3-oxohexadecanoyl-CoA) | 3-Oxohexadecanoyl-CoA + H+ + NADH ⇌ (S)-3-Hydroxyhexadecanoyl-CoA + NAD+ | cytosol | 1.1.1.35, 1.1.1.211 | fadB or fadJ | -
HACD7i: 3-hydroxyacyl-CoA dehydrogenase (3-oxohexadecanoyl-CoA) | (S)-3-Hydroxyhexadecanoyl-CoA + NAD+ → 3-Oxohexadecanoyl-CoA + H+ + NADH | cytosol | 1.1.1.35, 1.1.1.211 | fadB or fadJ | -
ACACT8r: Acetyl-CoA acyltransferase (hexadecanoyl-CoA), (r) | 3-Oxooctadecanoyl-CoA + CoA ⇌ Acetyl-CoA + Palmitoyl-CoA (n-C16:0CoA) | cytosol | - | fadI or fadA | -
ACACT1r: Acetyl-CoA C-acetyltransferase | 2 Acetyl-CoA ⇌ Acetoacetyl-CoA + CoA | cytosol | 2.3.1.9 | atoB or fadI or fadA | -
HACD1: 3-hydroxyacyl-CoA dehydrogenase (acetoacetyl-CoA) | Acetoacetyl-CoA + H+ + NADH ⇌ (S)-3-Hydroxybutanoyl-CoA + NAD+ | cytosol | 1.1.1.35 | fadB or fadJ | -
HACD1i: 3-hydroxyacyl-CoA dehydrogenase (acetoacetyl-CoA) | (S)-3-Hydroxybutanoyl-CoA + NAD+ → Acetoacetyl-CoA + H+ + NADH | cytosol | 1.1.1.35 | fadB or fadJ | -
ACACT2r: Acetyl-CoA C-acyltransferase (butanoyl-CoA) (r) | Acetyl-CoA + Butanoyl-CoA ⇌ 3-Oxohexanoyl-CoA + CoA | cytosol | 2.3.1.9, 2.3.1.16 | fadI or fadA | -
HACD2: 3-hydroxyacyl-CoA dehydrogenase (3-oxohexanoyl-CoA) | 3-Oxohexanoyl-CoA + H+ + NADH ⇌ (S)-3-Hydroxyhexanoyl-CoA + NAD+ | cytosol | 1.1.1.35, 1.1.1.211 | fadB or fadJ | -
HACD2i: 3-hydroxyacyl-CoA dehydrogenase (3-oxohexanoyl-CoA) | (S)-3-Hydroxyhexanoyl-CoA + NAD+ → 3-Oxohexanoyl-CoA + H+ + NADH | cytosol | 1.1.1.35, 1.1.1.211 | fadB or fadJ | -
ACCOAC: Acetyl-CoA carboxylase | Acetyl-CoA + ATP + Bicarbonate → ADP + H+ + Malonyl CoA + Phosphate | cytosol | 6.4.1.2 | accA and accD and accB and accC | -
MCOATA: Malonyl-CoA-ACP transacylase | Acyl carrier protein + Malonyl CoA ⇌ CoA + Malonyl-[acyl-carrier protein] | cytosol | 2.3.1.85, 2.3.1.86, 2.3.1.0, 2.3.1.39, 2.3.1.- | acpP and fabD | -
KAS14: Beta-ketoacyl-ACP synthase | Acetyl-ACP + H+ + Malonyl-[acyl-carrier protein] → Acyl carrier protein + Acetoacetyl-ACP + CO2 | cytosol | 2.3.1.180, 2.3.1.85, 2.3.1.86, 2.3.1.179, 2.3.1.-, 2.3.1.41 | fabB or fabF | -
ACOATA: Acetyl-CoA ACP transacylase | Acyl carrier protein + Acetyl-CoA ⇌ Acetyl-ACP + CoA | cytosol | 2.3.1.180, 2.3.1.85, 2.3.1.86, 2.3.1.179, 2.3.1.-, 2.3.1.38, 2.3.1.41 | acpP and fabH | -
KAS15: Beta-ketoacyl-ACP synthase (2) | Acetyl-CoA + H+ + Malonyl-[acyl-carrier protein] → Acetoacetyl-ACP + CO2 + CoA | cytosol | 2.3.1.180 | fabH | -
MACPD: Malonyl-ACP decarboxylase | H+ + Malonyl-[acyl-carrier protein] → Acetyl-ACP + CO2 | cytosol | 4.1.1.87 | fabB | -
HACD8: 3-hydroxyacyl-CoA dehydrogenase (3-oxooctadecanoyl-CoA), peroxisomal | 3-Oxooctadecanoyl-CoA + H+ + NADH ⇌ (S)-3-Hydroxyoctadecanoyl-CoA + NAD+ | cytosol | 1.1.1.35 | fadB or fadJ | -
HACD8i: 3-hydroxyacyl-CoA dehydrogenase (3-oxooctadecanoyl-CoA) | (S)-3-Hydroxyoctadecanoyl-CoA + NAD+ → 3-Oxooctadecanoyl-CoA + H+ + NADH | cytosol | 1.1.1.35 | fadB or fadJ | -

Genes: fadI, fadA, atoB, accA, accD, accB, accC, fadE, acpP, fabH, fabB, fabF, fabD, fadB, fadJ